Curated lipid reactions of one Homo sapiens enzyme (SwissLipids):

1. O2 + (5Z,8Z,11Z,14Z)-eicosatetraenoate => 15-hydroperoxy-(5Z,8Z,11Z,13E)-eicosatetraenoate (RHEA:48833)
2. O2 + (9Z,12Z)-octadecadienoate => 13-hydroperoxy-(9Z,11E)-octadecadienoate (RHEA:48849)

The entry described above is ALOX15B (Polyunsaturated fatty acid lipoxygenase ALOX15B, O15296, 1), Homo sapiens.